Schematic diagram showing the Ras signalling pathway and its linkage to the GTPase cellular motility axis (Reproduced with permission from)
Molecular mechanisms of metastasis in prostate cancer. Noel W. Clarke, et al. Asian J Androl. 2009 Jan;11(1):57-67. PMC3735202, Figure 3

Text mining of the figure suggests these Homo sapiens genes: EGF, RALGDS, BAD, RHOB
